Pathway figure: CAMP-PKA-CREB pathway, a signaling cascade that is critical for memory formation, induces expression of the genes encoding NR4A nuclear receptors
Paper: The role of NR4A transcription factors in memory formation. Josh D. Hawk, et al. Brain Res Bull. ;85(1-2):21-29. PMC3078984, Figure 1

Caption: The cAMP-PKA-CREB pathway, a signaling cascade that is critical for memory formation, induces expression of the genes encoding NR4A nuclear receptors. Newly translated NR4A proteins translocate into the nucleus to drive transcription of NR4A target genes. MAPK signaling is capable of activating NR4A-mediated transcription or reducing this activity by nuclear export of these proteins, depending on the cellular context. Nuclear export is opposed by PKA signaling. Several NR4A target genes, including BDNF, c-REL, and receptor protein tyrosine phosphatases (RPTPs), have been previously implicated in memory formation.
